NtrC regulon
Burkholderia xenovorans LB400, RegPrecise 3

Biological process: Nitrogen assimilation
Effector: Phosphorylated NtrB, signal histidine kinase
Regulator family: Fis
Regulator locus tag: Bxe_A1524
Regulog: NtrC - Burkholderia
Regulator type: Transcription factor
Regulation mode: activator (repressor)
Size: 6 genes in 2 operons
Method: comparative genomics reconstruction; positions are relative to the first gene's start codon

Regulated operons:
- glnA-ntrB-ntrC. Site: TGCACAAATCTGGTGCG at -266 (score 4.9). Genes: glnA (Bxe_A1522): Glutamine synthetase type I (EC 6.3.1.2); ntrB (Bxe_A1523): Nitrogen regulation protein NR(II) (EC 2.7.3.-); ntrC (Bxe_A1524): Nitrogen regulation protein NR(I), Fis family.
- nasD-nasE-nasBA. Site: CGCACCATGCGTGTGCT at -284 (score 4). Genes: nasD (Bxe_A2214): Nitrite reductase, large subunit (EC 1.7.1.4); nasE (Bxe_A2213): Nitrite reductase, small subunit (EC 1.7.1.4); nasBA (Bxe_A2212): Assimilatory nitrate reductase, large and small subunits protein fusion (EC:1.7.99.4).
